ModelSEED biochemistry: EC 1.9.99

1 reactions.

rxn03628 | Ferrocytochrome-c:Fe3+ oxidoreductase | Cytochrome c2+ + Fe+3 <=> H+ + Cytochrome c3+ + Fe+2 | EC 1.9.99.1; KEGG R05318